IL26: innate immunity interactions
Curated in InnateDB. Organism: Homo sapiens.

IL26 interacts with IL20RA (physical association). solid phase assay, PMID 15178681
IL26 physically associates with IL26 (physical association). comigration in gel electrophoresis, PMID 10729163